Organism: Homo sapiens
Source: CORUM
Cell line: in vitro
Purification: coimmunoprecipitation
Reference: PMID 17682055

Subunits (2):
- RAN (RAN, member RAS oncogene family): GTP-binding nuclear protein Ran
- IPO4 (importin 4): Importin-4

Complex: IPO4-RAN complex
In spermatoids, IPO4 is required for the transport of transition protein 2 into the nucleus. Binding of RanGTP releases IPO4 from its cargo. In HeLa cells, IPO4 transports the ribosomal protein S3a into the nucleus (PMID: 11823430).
Functions: nucleus; cytoplasm; protein import into nucleus
